EC 2.3.1.35, glutamate N-acetyltransferase (SABIO-RK enzyme)
Other names: N2-acetyl-L-ornithine:L-glutamate N-acetyltransferase; ornithine transacetylase; alpha-N-acetyl-L-ornithine:L-glutamate N-acetyltransferase; acetylglutamate synthetase; acetylglutamate-acetylornithine transacetylase; acetylglutamic synthetase; acetylglutamic-acetylornithine transacetylase; acetylornithinase; acetylornithine glutamate acetyltransferase; glutamate acetyltransferase; N-acetyl-L-glutamate synthetase; N-acetylglutamate synthase; N-acetylglutamate synthetase; ornithine acetyltransferase; 2-N-acetyl-L-ornithine:L-glutamate N-acetyltransferase
Class: Transferases > Acyltransferases > Acyltransferases

Reactions measured:
- L-Glutamate + N2-Acetyl-L-ornithine <-> L-Ornithine + N-Acetyl-L-glutamate